E3 ubiquitin ligase: FBXL6 (F-box and leucine rich repeat protein 6)
Species: Homo sapiens
Database: UbiBrowser, known E3 ligase substrates
Description: E3 family: F-box

Substrates (1):
- TP53 (tumor protein p53): Mechanistically, FBXL6 targets phospho-p53 (S315) to mediate its polyubiquitination and proteasomal degradation, thereby inhibiting p53 signaling; PMID 33568778
